# 480821: reactions of human microbiome metabolites

Source: MiMeDB, the Microbial Metabolites Database

## Reactions (main precursor => main product)
Adenosine phosphosulfate => ADP; enzyme: Adenylyl-Sulfate Kinase; type: nucleotide interconversion; source VMH
Adenosine monophosphate => Inosinic acid; enzyme: Adenosine Monophosphate Deaminase; type: nucleotide interconversion, among them Achromobacter xylosoxidans, Alcaligenes faecalis, Bacillus fordii, Bacillus pumilus, Bordetella hinzii, Bradyrhizobium elkanii, Bradyrhizobium japonicum, Hungatella hathewayi, Dyadobacter fermentans, Enterobacter asburiae, Klebsiella pneumoniae, Methylobacterium mesophilicum, Methylobacterium populi, Methylobacterium radiotolerans, Methyloversatilis universalis, Morganella morganii, Nevskia ramosa, Paenibacillus alvei, Paenibacillus graminis, Pantoea agglomerans, Proteus mirabilis, Proteus penneri, Raoultella planticola, Chania multitudinisentens, Serratia liquefaciens, Serratia marcescens, Spirosoma linguale, Yersinia enterocolitica; source KEGG; VMH